Lipoprotein biosynthesis (signal peptide cleavage) in Pseudoalteromonas translucida (strain TAC 125)

Class: Protein modification

Member: Lipoprotein signal peptidase, gene lspA (PSHAa0919), UniProt Q3IEA1, EC 3.4.23.36
  Release of signal peptides from bacterial membrane prolipoproteins. Hydrolyzes -Xaa-Yaa-Zaa-|-(S,diacylglyceryl)Cys-, in which Xaa is hydrophobic (preferably Leu), and Yaa (Ala or Ser) and Zaa (Gly or Ala) have small, neutral side chains.
  Location: Cell inner membrane; Multi-pass membrane protein
  Function: This protein specifically catalyzes the removal of signal peptides from prolipoproteins.
  Evidence for the pathway: by sequence model
